# small subunit ribosomal protein S10e
KEGG ortholog K02947
Symbol: RP-S10e, RPS10

Pathways:
* Ribosome (map03010)
* Coronavirus disease - COVID-19 (map05171)

Diseases:
* Diamond-Blackfan anemia (H00237)

Functional classification:
* KEGG Orthology (KO) > Brite Hierarchies > Protein families: genetic information processing > Ribosome
* Ribosome > Ribosomal proteins > Eukaryotes > Small subunit
* Ribosomal proteins [br01610.html] > Ribosomal proteins in prokaryotes and eukaryotes

Genes in model organisms:
* Homo sapiens (human): RPS10-NUDT3, RPS10
* Mus musculus (house mouse): Rps10
* Drosophila melanogaster (fruit fly): RpS10a, RpS10b
* Caenorhabditis elegans (nematode): rps-10
* Saccharomyces cerevisiae (budding yeast): RPS10B, RPS10A
* Arabidopsis thaliana (thale cress): AT4G25740, RPS10B, AT5G52650
* Rattus norvegicus (rat): Rps10l6, Rps10l1, Rps10l2, Rps10-ps22, Rbs10l2, Rps10l7, 502176, Rps10
* Danio rerio (zebrafish): rps10
* Schizosaccharomyces pombe (fission yeast): rps1001, rps1002
* Oryza sativa japonica (Japanese rice): 4324553, OsJ_07087, OsJ_14842

Cross-references:
* GO: 0022627

References:
* Ren J et al. Methylation of ribosomal protein S10 by protein-arginine methyltransferase 5 regulates ribosome biogenesis. J Biol Chem 285:12695-705 (2010) doi:10.1074/jbc.M110.103911
* Doherty L et al. Ribosomal protein genes RPS10 and RPS26 are commonly mutated in Diamond-Blackfan anemia. Am J Hum Genet 86:222-8 (2010) doi:10.1016/j.ajhg.2009.12.015
